Data on one enzyme class from the literature (BRENDA) (part 16 of 18)
Reaction: release of a C-terminal dipeptide, oligopeptide-/-Xaa-Yaa, when Xaa is not Pro, and Yaa is neither Asp nor Glu. Thus, conversion of angiotensin I to angiotensin II, with increase in vasoconstrictor activity, but no action on angiotensin II
Natural substrates and products in Bos taurus: angiotensin I + H2O -> angiotensin II + L-His-L-Leu [Mungunsukh 2008]; bradykinin + H2O -> ? [Mungunsukh 2008]; ACE is a key regulator of blood pressure homeostasis [Mungunsukh 2008]
Substrates and products in Bos taurus: benzyloxycarbonyl-Phe-His-Leu + H2O -> benzyloxycarbonyl-Phe + His-Leu [Ondetti 1982, Moiseeva 2005]; hippuryl-His-Leu + H2O -> hippuric acid + His-Leu [Ondetti 1982, Sharma 1988, Rohrbach 1981, Hagiwara 2005, Katayama 2004]; angiotensin I + H2O -> angiotensin II + His-Leu [Sharma 1988]; benzoyl-Gly-Ala-His-Leu + H2O -> benzoyl-Gly-Ala + His-Leu [Rohrbach 1981]; benzoyl-Gly-Ala-Leu + H2O -> benzoyl-Gly + Ala-Leu [Rohrbach 1981]; benzoyl-Gly-Arg-His-Leu + H2O -> benzoyl-Gly-Arg + His-Leu [Rohrbach 1981]; benzoyl-Gly-Arg-Leu + H2O -> benzoyl-Gly + Arg-Leu [Rohrbach 1981]; benzoyl-Gly-Glu-Leu + H2O -> benzoyl-Gly + Glu-Leu [Rohrbach 1981]; benzoyl-Gly-His-Ala + H2O -> benzoyl-Gly + His-Ala [Rohrbach 1981]; benzoyl-Gly-His-Arg + H2O -> benzoyl-Gly + His-Arg [Rohrbach 1981]; benzoyl-Gly-His-Leu + H2O -> benzoyl-Gly + His-Leu [Rohrbach 1981]; benzoyl-Gly-His-Phe + H2O -> benzoyl-Gly + His-Phe [Rohrbach 1981]; benzoyl-Gly-Ile-His-Leu + H2O -> benzoyl-Gly-Ile + His-Leu [Rohrbach 1981]; benzoyl-Gly-Phe-Arg + H2O -> benzoyl-Gly + Phe-Arg [Rohrbach 1981]; benzoyl-Gly-Phe-His-Leu + H2O -> benzoyl-Gly-Phe + His-Leu [Rohrbach 1981]; benzoyl-Gly-Phe-Leu + H2O -> benzoyl-Gly + Phe-Leu [Rohrbach 1981]; benzoyl-Gly-Pro-His-Leu + H2O -> benzoyl-Gly-Pro + His-Leu [Rohrbach 1981]; benzoyl-Gly-Ser-His-Leu + H2O -> benzoyl-Gly-Ser + His-Leu [Rohrbach 1981]; benzyloxycarbonyl-Phe-His-Leu + H2O -> ? [Garats 2001, Binevski 2003]; N-(3-(2-furyl)acryloyl)-L-Phe-Gly-Gly + H2O -> 2-furylacrylic acid + L-Phe-Gly-Gly [Garats 2001]; N-(3-(2-furyl)acryloyl)-L-Phe-Phe-Arg + H2O -> 2-furylacrylic acid + L-Phe-Phe-Arg [Garats 2001]; N-hippuryl-His-Leu + H2O -> hippuric acid + His-Leu [Garats 2001]; N-(3-(2-furyl)acryloyl)-Phe-Ala-Ala + H2O -> 2-furylacrylic acid + Phe-Ala-Ala [Binevski 2003]; N-(3-(2-furyl)acryloyl)-Phe-Ala-Lys + H2O -> 2-furylacrylic acid + Phe-Ala-Lys [Binevski 2003]; N-(3-(2-furyl)acryloyl)-Phe-Ala-Pro + H2O -> 2-furylacrylic acid + Phe-Ala-Pro [Binevski 2003]; N-(3-(2-furyl)acryloyl)-Phe-Gly-Gly + H2O -> 2-furylacrylic acid + Phe-Gly-Gly [Binevski 2003]; N-(3-(2-furyl)acryloyl)-Phe-Phe-Arg + H2O -> 2-furylacrylic acid + Phe-Phe-Arg [Binevski 2003]; N-benzyloxycarbonyl-L-Phe-L-His-L-Leu + H2O -> N-benzyloxycarbonyl-L-Phe + L-His-L-Leu [Binevski 2003]; 2-furanacryloyl-Phe-Gly-Gly + H2O -> 2-furanacryloyl-Phe + Gly-Gly [Costa 2012]
Metals and ions in Bos taurus: Co2+ (CoCl2 stimulates) [Sharma 1988]; NaCl (activates) [Sharma 1988]
Activators (+) in Bos taurus: PCMB (slight stimulation) [Sharma 1988]; Cl- (activates) [Garats 2001]; Cl- (kcat increases with increasing KCl concentrations, reaches a maximum at about 300 mM KCl, and the begins to decrease. At relatively low concentrations chloride anions activate the C-domain of the enzyme, but at high concentrations chloride inhibits the enzyme activity. Presence of at least two chloride-binding sites in the C-domain of bovine enzyme: binding of chloride to one of the sites causes activation of the enzyme, whereas chloride binding to the second site results in inhibition of the enzymatic activity) [Moiseeva 2005]
Inhibitors (-) in Bos taurus: design and properties of N-carboxyalkyldipeptide inhibitors [Patchett 1985]; Pro-Thr-His-Ile-Lys-Trp-Gly-Asp (inhibitor is isolated from tuna muscle) [Kohama 1988]; 2-mercaptoethanol [Sharma 1988]; angiotensin II [Sharma 1988]; Cys [Sharma 1988]; HgCl2 [Sharma 1988]; captopril [Garats 2001, Binevski 2003]; lisinopril [Garats 2001, Binevski 2003]; phosphoramidon (weak, IC50: 0.001 mM) [Garats 2001]; thiorphan (weak, IC50: 0.0001 mM) [Garats 2001]; Cl- (kcat increases with increasing KCl concentrations, reaches a maximum at about 300 mM KCl, and the begins to decrease. At relatively low concentrations chloride anions activate the C-domain of the enzyme, but at high concentrations chloride inhibits the enzyme activity. Presence of at least two chloride-binding sites in the C-domain of bovine enzyme: binding of chloride to one of the sites causes activation of the enzyme, whereas chloride binding to the second site results in inhibition of the enzymatic activity) [Moiseeva 2005]; D-mannitol (IC50: 3 mg/ml) [Hagiwara 2005]; hot water extract of Tamogi-take mushroom, IC50: 6 mg/ml [Hagiwara 2005]; Arg-Met-Leu (IC50: 1.019 mM, competitive inhibition) [Katayama 2004]; Gly-Gln (IC50: 5.63 mM, competitive inhibition) [Katayama 2004]; RMLGQ (IC50: 0.358 mM, competitive inhibition) [Katayama 2004]; RMLGQTP (IC50: 0.503 mM, mixed-type inhibition) [Katayama 2004]; RMLGQTPTK (IC50: 0.034 mM, noncompetitive inhibition) [Katayama 2004]; Thr-Lys (IC50: 1.634 mM, mixed-type inhibition) [Katayama 2004]; Thr-Pro (IC50: 2.071 mM, competitive inhibition) [Katayama 2004]; captopril (reduces the percentage of sperm with progressive motility and acrosome reactions after capacitation in vitro) [Costa 2012]
Ki in Bos taurus: 0.0000003 mM for captopril (pH 7.5, 25°C) [Garats 2001]; 0.0000006 mM for lisinopril (pH 7.5, 25°C) [Garats 2001]; 0.00000012 mM for lisinopril (pH 7.5, 37°C, enzyme from testis) [Binevski 2003]; 0.00000018 mM for lisinopril (pH 7.5, 37°C, enzyme from lung) [Binevski 2003]; 0.0000002 mM for lisinopril (pH 7.5, 37°C, N-domain from lung enzyme) [Binevski 2003]; 0.0000005 mM for captopril (pH 7.5, 37°C, N-domain from lung enzyme) [Binevski 2003]; 0.0000006 mM for captopril (pH 7.5, 37°C, enzyme from lung) [Binevski 2003]; 0.000009 mM for captopril (pH 7.5, 37°C, enzyme from testis) [Binevski 2003]; 0.0606 mM for RMLGQTPTK (pH 8.5) [Katayama 2004]; 0.1004 mM for Thr-Pro (pH 8.5) [Katayama 2004]; 0.1215 mM for RMLGQTP (pH 8.5) [Katayama 2004]; 0.1672 mM for RMLGQ (pH 8.5) [Katayama 2004]; 0.3176 mM for Arg-Met-Leu (pH 8.5) [Katayama 2004]; 0.5547 mM for Gly-Gln (pH 8.5) [Katayama 2004]; 0.6164 mM for Thr-Lys (pH 8.5) [Katayama 2004]
IC50 in Bos taurus: 0.0001 mM for thiorphan (weak, IC50: 0.0001 mM) [Garats 2001]; 0.001 mM for phosphoramidon (weak, IC50: 0.001 mM) [Garats 2001]; 0.034 mM for RMLGQTPTK (IC50: 0.034 mM, noncompetitive inhibition) [Katayama 2004]; 0.358 mM for RMLGQ (IC50: 0.358 mM, competitive inhibition) [Katayama 2004]; 0.503 mM for RMLGQTP (IC50: 0.503 mM, mixed-type inhibition) [Katayama 2004]; 1.019 mM for Arg-Met-Leu (IC50: 1.019 mM, competitive inhibition) [Katayama 2004]; 1.634 mM for Thr-Lys (IC50: 1.634 mM, mixed-type inhibition) [Katayama 2004]; 2.071 mM for Thr-Pro (IC50: 2.071 mM, competitive inhibition) [Katayama 2004]; 5.63 mM for Gly-Gln (IC50: 5.63 mM, competitive inhibition) [Katayama 2004]
KM in Bos taurus: 20 mM for hippuryl-His-Leu [Sharma 1988]; 0.12 mM for benzoyl-Gly-His-Arg [Rohrbach 1981]; 0.89 mM for benzoyl-Gly-Phe-His-Leu [Rohrbach 1981]; 1.2 mM for benzoyl-Gly-His-Leu [Rohrbach 1981]; 1.3 mM for benzoyl-Gly-Arg-Leu [Rohrbach 1981]; 2.1 mM for benzoyl-Gly-Ala-Leu [Rohrbach 1981]; 2.1 mM for benzoyl-Gly-Phe-Leu [Rohrbach 1981]; 2.3 mM for benzoyl-Gly-Ser-His-Leu [Rohrbach 1981]; 2.7 mM for benzoyl-Gly-Arg-His-Leu [Rohrbach 1981]; 3.4 mM for benzoyl-Gly-Ala-His-Leu [Rohrbach 1981]; 4.4 mM for benzoyl-Gly-Ile-His-Leu [Rohrbach 1981]; 4.6 mM for benzoyl-Gly-Pro-His-Leu [Rohrbach 1981]; 4.9 mM for benzoyl-Gly-Glu-Leu [Rohrbach 1981]; 4.9 mM for benzoyl-Gly-His-Ala [Rohrbach 1981]; 5.2 mM for benzoyl-Gly-His-Phe [Rohrbach 1981]; 0.1 mM for N-(3-(2-furyl)acryloyl)-Phe-Phe-Arg (pH 7.5, 25°C) [Garats 2001]; 0.14 mM for benzyloxycarbonyl-Phe-His-Leu (pH 7.5, 25°C) [Garats 2001]; 0.98 mM for N-(3-(2-furyl)acryloyl)-Phe-Gly-Gly (pH 7.5, 25°C) [Garats 2001]; 1.8 mM for N-hippuryl-His-Leu (pH 7.5, 25°C) [Garats 2001]; the two active sites within bovine lung enzyme exhibits strong negative cooperativity [Binevski 2003]; 0.005 mM for N-(3-(2-furyl)acryloyl)-Phe-Ala-Pro (pH 7.5, 25°C, enzyme from testis) [Binevski 2003]; 0.008 mM for N-(3-(2-furyl)acryloyl)-Phe-Ala-Pro (pH 7.5, 25°C, enzyme from lung) [Binevski 2003]; 0.008 mM for N-(3-(2-furyl)acryloyl)-Phe-Ala-Pro (pH 7.5, 25°C, N-domain from lung enzyme) [Binevski 2003]; 0.05 mM for N-(3-(2-furyl)acryloyl)-Phe-Phe-Arg (pH 7.5, 25°C, enzyme from lung) [Binevski 2003]; 0.05 mM for N-(3-(2-furyl)acryloyl)-Phe-Ala-Ala (pH 7.5, 25°C, enzyme from testis) [Binevski 2003]; 0.05 mM for N-(3-(2-furyl)acryloyl)-Phe-Phe-Arg (pH 7.5, 25°C, N-domain from lung enzyme) [Binevski 2003]; 0.12 mM for N-(3-(2-furyl)acryloyl)-Phe-Phe-Arg (pH 7.5, 25°C, enzyme from testis) [Binevski 2003]; 0.13 mM for benzyloxycarbonyl-Phe-His-Leu (pH 7.5, 25°C, enzyme from testis) [Binevski 2003]; 0.14 mM for N-(3-(2-furyl)acryloyl)-Phe-Ala-Lys (pH 7.5, 25°C, N-domain from lung enzyme) [Binevski 2003]; 0.15 mM for N-(3-(2-furyl)acryloyl)-Phe-Ala-Lys (pH 7.5, 25°C, enzyme from lung) [Binevski 2003]; 0.17 mM for N-(3-(2-furyl)acryloyl)-Phe-Ala-Lys (pH 7.5, 25°C, enzyme from testis) [Binevski 2003]; 0.5 mM for N-(3-(2-furyl)acryloyl)-Phe-Gly-Gly (pH 7.5, 25°C, enzyme from testis) [Binevski 2003]; 0.6 mM for N-benzyloxycarbonyl-L-Phe-L-His-L-Leu (pH 7.5, 25°C, enzyme from testis) [Binevski 2003]; 0.4 mM for benzyloxycarbonyl-Phe-His-Leu (pH 7.5) [Moiseeva 2005]
kcat in Bos taurus: 6.5 s-1 for N-hippuryl-His-Leu (pH 7.5, 25°C) [Garats 2001]; 30 s-1 for N-(3-(2-furyl)acryloyl)-Phe-Phe-Arg (pH 7.5, 25°C) [Garats 2001]; 100 s-1 for benzyloxycarbonyl-Phe-His-Leu (pH 7.5, 25°C) [Garats 2001]; 315 s-1 for N-(3-(2-furyl)acryloyl)-Phe-Gly-Gly (pH 7.5, 25°C) [Garats 2001]; the two active sites within bovine lung enzyme exhibitsstrong negative cooperativity [Binevski 2003]; 8 s-1 for N-(3-(2-furyl)acryloyl)-Phe-Ala-Pro (pH 7.5, 25°C, N-domain from lung enzyme) [Binevski 2003]; 12 s-1 for N-benzyloxycarbonyl-L-Phe-L-His-L-Leu (pH 7.5, 25°C, enzyme from testis) [Binevski 2003]; 19 s-1 for benzyloxycarbonyl-Phe-His-Leu (pH 7.5, 25°C, enzyme from testis) [Binevski 2003]; 30 s-1 for N-(3-(2-furyl)acryloyl)-Phe-Ala-Pro (pH 7.5, 25°C, enzyme from lung) [Binevski 2003]; 35 s-1 for N-(3-(2-furyl)acryloyl)-Phe-Ala-Lys (pH 7.5, 25°C, N-domain from lung enzyme) [Binevski 2003]; 45 s-1 for N-(3-(2-furyl)acryloyl)-Phe-Ala-Pro (pH 7.5, 25°C, enzyme from testis) [Binevski 2003]; 45 s-1 for N-(3-(2-furyl)acryloyl)-Phe-Phe-Arg (pH 7.5, 25°C, N-domain from lung enzyme) [Binevski 2003]; 54 s-1 for N-(3-(2-furyl)acryloyl)-Phe-Ala-Lys (pH 7.5, 25°C, enzyme from lung) [Binevski 2003]; 76 s-1 for N-(3-(2-furyl)acryloyl)-Phe-Phe-Arg (pH 7.5, 25°C, enzyme from testis) [Binevski 2003]; 85 s-1 for N-(3-(2-furyl)acryloyl)-Phe-Ala-Lys (pH 7.5, 25°C, enzyme from testis) [Binevski 2003]; 178 s-1 for N-(3-(2-furyl)acryloyl)-Phe-Ala-Ala (pH 7.5, 25°C, enzyme from testis) [Binevski 2003]; 260 s-1 for N-(3-(2-furyl)acryloyl)-Phe-Gly-Gly (pH 7.5, 25°C, enzyme from testis) [Binevski 2003]; 21.5 s-1 for benzyloxycarbonyl-Phe-His-Leu (pH 7.5) [Moiseeva 2005]
Specific activity in Bos taurus: 105.1 µmol/min/mg [Sharma 1988]; 0.37 µmol/min/mg [Garats 2001]
Source tissue in Bos taurus: kidney [Ondetti 1982]; lung [Ondetti 1982, Kohama 1988, Rohrbach 1981, Binevski 2003, Hagiwara 2005, Katayama 2004]; semen [Ondetti 1982, Costa 2012]; semen (two distinct enzyme forms) [Sharma 1988]; atrial tissue [Garats 2001]; testis [Binevski 2003, Moiseeva 2005]; BPAEC cell [Mungunsukh 2008]; spermatozoon (immunolocalized in the acrosome) [Costa 2012]
Post-translational modification in Bos taurus: side-chain modification (glycoprotein) [Ondetti 1982]
Subunits in Bos taurus: x * 126000, enzyme from lung, SDS-PAGE with 7% acryl amide [Ondetti 1982]; x * 126000, denatured and reduced denatured enzyme, SDS-PAGE [Rohrbach 1981]; x * 180000, electrophoresis under denaturing conditions [Garats 2001]
Molecular weight in Bos taurus: 126000 Da (x * 126000, enzyme from lung, SDS-PAGE with 7% acryl amide) [Ondetti 1982]; 180000 Da (gel filtration) [Ondetti 1982]; 800000 Da (gel filtration) [Sharma 1988]; 126000 Da (x * 126000, denatured and reduced denatured enzyme, SDS-PAGE) [Rohrbach 1981]; 180000 Da (x * 180000, electrophoresis under denaturing conditions) [Garats 2001]; 100000 Da (SDS-PAGE) [Costa 2012]
pH optimum in Bos taurus: 8.3 [Sharma 1988]; 8.8 [Rohrbach 1981]; 7.2 (reaction with benzyloxycarbonyl-Phe-His-Leu) [Garats 2001]; 8.3 (reaction with N-hippuryl-His-Leu) [Garats 2001]
pH range in Bos taurus: 6-8.5 (pH 6.0: about 40% of maximal activity, pH 8.5: about 35% of maximal activity, reaction with benzyloxycarbonyl-Phe-His-Leu) [Garats 2001]; 7-9.5 (pH 7.0: about 40% of maximal activity, pH 9.5: about 50% of maximal activity, reaction with N-hippuryl-His-Leu) [Garats 2001]
Storage in Bos taurus: -20°C, 90% loss of activity after 1 month [Garats 2001]; 4°C, pH 7.2, in presence of 10% glycerol, activity remains unchanged for at least 3 months [Garats 2001]
Natural substrates and products in Mus musculus: amyloid beta-protein 1-42 + H2O -> amyloid beta-protein 1-420 + ? (angiotensin-converting enzyme converts amyloid beta-protein1-42 to amyloid beta-protein1-40. ACE regulates Abeta1-42/Abeta1-40 ratio in vivo by converting secreted Abeta1-42 to Abeta1-40 and degrading Abetas. The upregulation of ACE activity can be a novel therapeutic strategy for Alzheimers disease) [Zou 2007]; angiotensin I + H2O -> angiotensin II + His-Leu [Abd Alla 2010]; angiotensin I + H2O -> angiotensin II + L-His-L-Leu [Gao 2018]
Substrates and products in Mus musculus: angiotensin I + H2O -> angiotensin II + His-Leu [Corvol 1995, Bernstein 1988]; 7-amido-4-carboxymethylcoumarin-YVADAPK(Dnp)-OH + H2O -> dinitrophenol + 7-amino-4-carbamoylmethylcoumarin-YVADAPK [Guo 2008]; angiotensin II + H2O -> ? (converts Ang II to Ang(1-7)) [Ye 2012]; Mca-APK-Dnp + H2O -> ? [Ye 2012]
Metals and ions in Mus musculus: Zn2+ (ACE is a zinc dipeptidyl carboxypeptidase) [Gao 2018]
Inhibitors (-) in Mus musculus: ramipril (diabetic nephropathy can be delayed by the use of angiotensin-converting enzyme inhibitors. Critical role of bradykinin B2 receptor activation in the mediation of angiotensin-converting enzyme inhibitors renal protection against diabetic nephropathy) [Buleon 2008]; lisinopril (tumor growth is significantly inhibited as measured by tumor weight) [Molteni 2006]; perindopril (in a murine hepatocellular carcinoma xenograft model perindopril suppresses hepatocellular carcinoma development and inhibits neovascularization) [Molteni 2006]; ramipril [Guo 2008]; captopril the angiotensin-converting enzyme inhibitor, promotes growth of immunogenic tumors in mice [Wysocki 2006]; captopril hyperalgesic effect [Rohit 2006]; captopril (it is likely that prevention of angiotensin II receptor stimulation is a major mechanism underlying the inhibition of myosin-induced myocarditis by captopril) [Bahk 2008]; captopril (angiotensin-converting enzyme inhibition confers renoprotection in adriamycin nephropathy by reducing intrarenal angiotensin II and augmenting expression of N-acetylseryl-aspartyl-lysyl-proline that together attenuate signaling of mitogen-activated protein kinase and its downstream proinflammatory and fibrinogenic properties) [Tang 2008]; perindopril [Garcia 2010]; captopril (microarray gene expression profiling of the aorta during atherosclerosis prevention with the ACE inhibitor, overview. Captopril treatment for 7 months strongly decreases the recruitment of proatherogenic immune cells into the aorta. Captopril-mediated inhibition of plaque infiltrating immune cells involves downregulation of the C-C chemokine receptor 9, CCR9, phenotype and physiological mechanism, overview) [Abd Alla 2010]; enalapril [Hilzendeger 2010]; leptin [Hilzendeger 2010]; enalapril (treatment of mdx mice (murine model of duchenne muscular dystrophy) with the ACE inhibitor enalapril significantly increases the net force and tetanic isometric force of the gastrocnemius muscle in sedentary and exercised dystrophic mice. Enalapril decreases the necrotic areas in the gastrocnemius muscles in both conditions of mdx mice. ACE inhibition treatment also leads to a decrease in fibrosis, as manifested by a reduction in ECM protein levels and collagen amount) [Morales 2013]; MLN-4760 (conversion of Ang II to Ang(1-7) is blocked by MLN-4760 but not by DX600) [Ye 2012]; captopril (ACE competitive inhibitor, inhibits somatic ACE activity. Captopril significantly lowers the percentage of cells in the S phase and significantly increases the percentage of cells in the G0/G1 phase compared with the negative control, whereas the percentage of cells in each cell cycle phase nearly recovers following captopril withdrawal) [Gao 2018]
Function in Mus musculus: physiological function (ACE is part of the renin-angiotensin system, RAS, that regulates blood pressure and electrolyte homeostasis, and is involved in regulating regeneration, cell growth, apoptosis, inflammation and angiogenesis, expression and function of the key RAS component ACE during fracture healing, overview. ACE is important in bone remodelling) [Garcia 2010]; physiological function (key enzyme of the renin-angiotensin system, a circulating endocrine system regulating blood pressure and electrolyte homeostasis. Inhibition of angiotensin-converting enzyme stimulates fracture healing and periosteal callus formation in a murine femur fracture model, overview) [Garcia 2010]; malfunction (atherosclerosis-enhancing effects of angiotensin II) [Abd Alla 2010]; physiological function (mouse ACE2 (1 mg/kg) obliterates hypertension induced by Ang II infusion by rapidly decreasing plasma Ang II) [Ye 2012]; malfunction (genetically modified mice carrying three copies of the ACE gene (three-copy mice) show increased angiotensin I-converting enzyme which alters peripheral and renal vascular reactivity to angiotensin II and bradykinin in mice. Mice with three copies of the ACE gene and a moderate genetic increase in ACE synthesis display abnormal systemic and renal hemodynamic responses to ANGII. No ACE genotype effect on the blood pressure response is observed for vasoconstrictor norepinephrine. The increase in endogenous ANG II formation due to increased ACE activity does not result in desensitization to the peptide's effect through downregulation of ANG II type 1 (AT1) receptor synthesis. Regulatory effects of the mutation, overview) [Chollet 2018]; physiological function (ACE is an endothelial ectopeptidase that is also secreted in plasma) [Chollet 2018]; malfunction (sAce knockdown through shRNAs impairs proliferation of mouse spermatogonial stem cells in vitro and leads to smaller colony size) [Gao 2018]; metabolism (angiotensin I-converting enzyme (ACE) plays a critical role in the regulation of the renin-angiotensin system) [Gao 2018]; physiological function (ACE is a well-characterized zinc peptidase that removes C-terminal dipeptides from substrates such as angiotensin I and bradykinin leading to an increase in blood pressure. Angiotensin I-converting enzyme (ACE) plays a critical role in the regulation of the renin-angiotensin system. Somatic ACE, sACE, plays an important role in spermatogonial stem cell (SSC) self-renewal through the regulation of MAPK-dependent cell proliferation. sACE is required for the self-renewal of SSCs through the MAPK signaling pathway) [Gao 2018]
Localisation in Mus musculus: extracellular (the enzyme is secreted) [Chollet 2018]; membrane [Chollet 2018]; membrane (associated, sACE) [Gao 2018]
Source tissue in Mus musculus: kidney [Corvol 1995, Bernstein 1988]; heart (mice with angiotensin converting enzyme expression only in the heart show atria enlargement and electrical conduction defects but normal ventricular function) [Shen 2008]; macrophage (mice with expression of angiotensin convertzing enzyme only in monocytes and macrophages have a marked resistance to the growth of melanoma due to an enhanced immune response) [Shen 2008]; monocyte (mice with expression of angiotensin convertzing enzyme only in monocytes and macrophages have a marked resistance to the growth of melanoma due to an enhanced immune response) [Shen 2008]; brain [Zou 2007]; bone (ACE is expressed in osteoblasts and hypertrophic chondrocytes in the periosteal callus during fracture healing, accompanied by expression of the angiotensin type-1 and type-2 receptors) [Garcia 2010]; chondrocyte [Garcia 2010]; osteoblast [Garcia 2010]; osteoclast [Garcia 2010]; aorta [Abd Alla 2010]; arteriole [Chollet 2018]; artery [Chollet 2018]; endothelial cell [Chollet 2018]; spermatogonial stem cell (spermatogonial, somatic ACE (sACE), but not testicular ACE (tACE), is expressed in mouse cultured spermatogonial stem cells (SSCs)) [Gao 2018]; testis (spermatogonial, somatic ACE (sACE), but not testicular ACE (tACE), is expressed in mouse testis before postpartum day 7) [Gao 2018]
Variants in Mus musculus: autonomic dysregulation in ob/ob mice is improved by inhibition of angiotensin-converting enzyme [Hilzendeger 2010]; generation of genetically engineered mice carrying a duplication of the ACE gene on chromosome 11 on a C57Bl6/J background, the littermate mice carry three (heterozygote for the duplication) functional ACE gene copies. Phenotype and regulatory effects of the mutation, overview [Chollet 2018]; lentivirus-mediated shRNA knockdown of somatic ACE, sAce [Gao 2018]
Cloning in Mus musculus: somatic enzyme form [Corvol 1995]; a truncated form of mouse ACE2 is cloned into adenovirus vector (Ad-ACE2) and transfected into human THP-1 macrophages [Guo 2008]; expressed as a His-tagged fusion protein in 293F cells [Ye 2012]
Purification in Mus musculus: using affinity chromatography and gel filtration [Ye 2012]
Application in Mus musculus: medicine (diabetic nephropathy can be delayed by the use of angiotensin-converting enzyme inhibitors) [Buleon 2008]; medicine (ACE2 overexpression may provide a therapeutic strategy for atherosclerosis by inhibiting production of monocyte chemoattractant protein-1 (MCP-1) induced by angiotensin II. ACE2 produces beneficial effects on prevention of atherosclerosis) [Guo 2008]; medicine (purified human ACE converts amyloid beta-protein1-42 to amyloid beta-protein1-40. ACE regulates Abeta1-42/Abeta1-40 ratio in vivo by converting secreted Abeta1-42 to Abeta1-40 and degrading Abetas. The upregulation of ACE activity can be a novel therapeutic strategy for Alzheimers disease) [Zou 2007]; medicine (angiotensin-converting enzyme inhibition confers renoprotection in adriamycin nephropathy by reducing intrarenal angiotensin II and augmenting expression of N-acetylseryl-aspartyl-lysyl-proline that together attenuate signaling of mitogen-activated protein kinase and its downstream proinflammatory and fibrinogenic properties) [Tang 2008]

Enzyme: EC 3.4.15.1: peptidyl-dipeptidase A.
Protein in Bos taurus: studied in [Patchett 1985, Ondetti 1982, Kohama 1988, Sharma 1988, Rohrbach 1981, Garats 2001, Binevski 2003, Moiseeva 2005, Hagiwara 2005, Katayama 2004, Costa 2012]; ACE (P12820) [Mungunsukh 2008]
Names used in Bos taurus: ACE [Mungunsukh 2008, Costa 2012]; angiotensin converting enzyme [Mungunsukh 2008]
Protein in Mus musculus: studied in [Corvol 1995, Bernstein 1988, Buleon 2008, Molteni 2006, Guo 2008, Wysocki 2006, Rohit 2006, Bahk 2008, Zou 2007, Tang 2008, Garcia 2010, Morales 2013]; creation of mice with angiotensin converting enzyme expression limited to selected tissue types [Shen 2008]; atherosclerosis-prone apolipoprotein E-deficient C57BL/6J mice [Abd Alla 2010]; male ob/ob, B6.V-Lepob/J mice and male ob/+ C57BL/6J mice [Hilzendeger 2010]; species differences regarding rodent and human ACE2 in terms of substrate specificity and inhibitors [Ye 2012]; Ace (P09470) [Chollet 2018, Gao 2018]
Names used in Mus musculus: ACE2 [Guo 2008, Ye 2012]; mACE2 [Guo 2008]; angiotensin-converting enzyme [Zou 2007, Garcia 2010, Abd Alla 2010, Hilzendeger 2010, Morales 2013]; ACE [Garcia 2010, Abd Alla 2010, Hilzendeger 2010, Morales 2013, Chollet 2018, Gao 2018]; angiotensin I-converting enzyme [Chollet 2018, Gao 2018]; Dcp1 [Chollet 2018]; sACE [Gao 2018]; TACE [Gao 2018]; zinc dipeptidyl carboxypeptidase [Gao 2018]

References:
[Patchett 1985] Patchett, A.A.; Cordes, E.H. The design and properties of N-carboxyalkyldipeptide inhibitors of angiotensin-converting enzyme (1985), Adv. Enzymol. Relat. Areas Mol. Biol., 57, 1-84.
[Ondetti 1982] Ondetti, M.A.; Cushman, D.W. Enzymes of the renin-angiotensin system and their inhibitors (1982), Annu. Rev. Biochem., 51, 283-308.
[Kohama 1988] Kohama, Y.; Matsumoto, S.; Oka, H.; Teramoto, T.; Okabe, M.; Mimura, T. Isolation of angiotensin-converting enzyme inhibitor from tuna muscle (1988), Biochem. Biophys. Res. Commun., 155, 332-337.
[Corvol 1995] Corvol, P.; Williams, T.A.; Soubrier, F. Peptidyl dipeptidase A: angiotensin I-converting enzyme (1995), Methods Enzymol., 248, 283-305.
[Sharma 1988] Sharma, M.; Singh, U.S. Molecular and catalytic properties of angiotensin converting enzyme-I from bovine seminal plasma (1988), J. Biochem., 104, 57-61.
[Rohrbach 1981] Rohrbach, M.S.; Williams, E.B.; Rolstad, R.A. Purification and substrate specificity of bovine angiotensin-converting enzyme (1981), J. Biol. Chem., 256, 225-230.
[Bernstein 1988] Bernstein, K.E.; Martin, B.M.; Bernstein, E.A.; Linton, J.; Striker, L.; Striker, G. The isolation of angiotensin-converting enzyme cDNA (1988), J. Biol. Chem., 263, 11021-11024.
[Garats 2001] Garats, E.V.; Nikolskaya, II; Binevski, P.V.; Pozdnev, V.F.; Kost, O.A. Characterization of bovine atrial angiotensin-converting enzyme (2001), Biochemistry (Moscow), 66, 429-434.
[Binevski 2003] Binevski, P.V.; Sizova, E.A.; Pozdnev, V.F.; Kost, O.A. Evidence for the negative cooperativity of the two active sites within bovine somatic angiotensin-converting enzyme (2003), FEBS Lett., 550, 84-88.
[Moiseeva 2005] Moiseeva, N.A.; Binevski, P.V.; Baskin, II; Palyulin, V.A.; Kost, O.A. Role of two chloride-binding sites in functioning of testicular angiotensin-converting enzyme (2005), Biochemistry (Moscow), 70, 1167-1172.
[Hagiwara 2005] Hagiwara, S.Y.; Takahashi, M.; Shen, Y.; Kaihou, S.; Tomiyama, T.; Yazawa, M.; Tamai, Y.; Sin, Y.; Kazusaka, A.; Terazawa, M. A phytochemical in the edible Tamogi-take mushroom (Pleurotus cornucopiae), D-mannitol, inhibits ACE activity and lowers the blood pressure of spontaneously hypertensive rats (2005), Biosci. Biotechnol. Biochem., 69, 1603-1605.
[Katayama 2004] Katayama, K.; Tomatsu, M.; Kawahara, S.; Yamauchi, K.; Fuchu, H.; Kodama, Y.; Kawamura, Y.; Muguruma, M. Inhibitory profile of nonapeptide derived from porcine troponin C against angiotensin I-converting enzyme (2004), J. Agric. Food Chem., 52, 771-775.
[Buleon 2008] Buleon, M.; Allard, J.; Jaafar, A.; Praddaude, F.; Dickson, Z.; Ranera, M.T.; Pecher, C.; Girolami, J.P.; Tack, I. Pharmacological blockade of B2-kinin receptor reduces renal protective effect of angiotensin-converting enzyme inhibition in db/db mice model (2008), Am. J. Physiol. Renal Physiol., 294, F1249-F1256.
[Molteni 2006] Molteni, A.; Heffelfinger, S.; Moulder, J.E.; Uhal, B.; Castellani, W.J. Potential deployment of angiotensin I converting enzyme inhibitors and of angiotensin II type 1 and type 2 receptor blockers in cancer chemotherapy (2006), Anticancer Agents Med. Chem., 6, 451-460.
[Guo 2008] Guo, Y.J.; Li, W.H.; Wu, R.; Xie, Q.; Cui, L.Q. ACE2 overexpression inhibits angiotensin II-induced monocyte chemoattractant protein-1 expression in macrophages (2008), Arch. Med. Res., 39, 149-154.
[Wysocki 2006] Wysocki, P.J.; Kwiatkowska, E.P.; Kazimierczak, U.; Suchorska, W.; Kowalczyk, D.W.; Mackiewicz, A. Captopril, an angiotensin-converting enzyme inhibitor, promotes growth of immunogenic tumors in mice (2006), Clin. Cancer Res., 12, 4095-4102.
[Rohit 2006] Rohit, A.; Rao, C.; Krishna, G. Effects of captopril and losartan on thermal and chemical induced pain in mice (2006), Indian J. Physiol. Pharmacol., 50, 169-174.
[Shen 2008] Shen, X.Z.; Xiao, H.D.; Li, P.; Lin, C.X.; Fuchs, S.; Bernstein, K.E. Tissue specific expression of angiotensin converting enzyme: a new way to study an old friend (2008), Int. Immunopharmacol., 8, 171-176.
[Bahk 2008] Bahk, T.J.; Daniels, M.D.; Leon, J.S.; Wang, K.; Engman, D.M. Comparison of angiotensin converting enzyme inhibition and angiotensin II receptor blockade for the prevention of experimental autoimmune myocarditis (2008), Int. J. Cardiol., 125, 85-93.
[Zou 2007] Zou, K.; Yamaguchi, H.; Akatsu, H.; Sakamoto, T.; Ko, M.; Mizoguchi, K.; Gong, J.S.; Yu, W.; Yamamoto, T.; Kosaka, K.; Yanagisawa, K.; Michikawa, M. Angiotensin-converting enzyme converts amyloid beta-protein 1-42 (Abeta(1-42)) to Abeta(1-40), and its inhibition enhances brain Abeta deposition (2007), J. Neurosci., 27, 8628-8635.
[Tang 2008] Tang, S.C.; Leung, J.C.; Chan, L.Y.; Eddy, A.A.; Lai, K.N. Angiotensin converting enzyme inhibitor but not angiotensin receptor blockade or statin ameliorates murine adriamycin nephropathy (2008), Kidney Int., 73, 288-299.
[Mungunsukh 2008] Mungunsukh, O.; Marquez, A.P.; Lee, Y.H.; Thiel, G.; Day, R.M. Characterization of the bovine angiotensin converting enzyme promoter: essential roles of Egr-1, ATF-2 and Ets-1 in the regulation by phorbol ester (2008), Gene, 421, 81-88.
[Garcia 2010] Garcia, P.; Schwenzer, S.; Slotta, J.E.; Scheuer, C.; Tami, A.E.; Holstein, J.H.; Histing, T.; Burkhardt, M.; Pohlemann, T.; Menger, M.D. Inhibition of angiotensin-converting enzyme stimulates fracture healing and periosteal callus formation - role of a local renin-angiotensin system (2010), Br. J. Pharmacol., 159, 1672-1680.
[Abd Alla 2010] Abd Alla, J.; Langer, A.; Elzahwy, S.S.; Arman-Kalcek, G.; Streichert, T.; Quitterer, U. Angiotensin-converting enzyme (ACE) inhibition down regulates the pro-atherogenic chemokine receptor 9 (CCR9) - chemokine ligand 25 (CCL25) axis (2010), J. Biol. Chem., 285, 23496-23505.
[Hilzendeger 2010] Hilzendeger, A.M.; Goncalves, A.C.; Plehm, R.; Diedrich, A.; Gross, V.; Pesquero, J.B.; Bader, M. Autonomic dysregulation in ob/ob mice is improved by inhibition of angiotensin-converting enzyme (2010), J. Mol. Med., 88, 383-390.
[Costa 2012] Costa, D.S.; Thundathil, J.C. Characterization and activity of angiotensin-converting enzyme in Holstein semen (2012), Anim. Reprod. Sci., 133, 35-42.
[Morales 2013] Morales, M.G.; Cabrera, D.; Cespedes, C.; Vio, C.P.; Vazquez, Y.; Brandan, E.; Cabello-Verrugio, C. Inhibition of the angiotensin-converting enzyme decreases skeletal muscle fibrosis in dystrophic mice by a diminution in the expression and activity of connective tissue growth factor (CTGF/CCN-2) (2013), Cell Tissue Res., 353, 173-187.
[Ye 2012] Ye, M.; Wysocki, J.; Gonzalez-Pacheco, F.R.; Salem, M.; Evora, K.; Garcia-Halpin, L.; Poglitsch, M.; Schuster, M.; Batlle, D. Murine recombinant angiotensin-converting enzyme 2: effect on angiotensin II-dependent hypertension and distinctive angiotensin-converting enzyme 2 inhibitor characteristics on rodent and human angiotensin-converting enzyme 2 (2012), Hypertension, 60, 730-740.
[Chollet 2018] Chollet, C.; Placier, S.; Chatziantoniou, C.; Hus-Citharel, A.; Caron, N.; Roussel, R.; Alhenc-Gelas, F.; Bouby, N. Genetically increased angiotensin I-converting enzyme alters peripheral and renal vascular reactivity to angiotensin II and bradykinin in mice (2018), Am. J. Physiol. Heart Circ. Physiol., 314, H350-H358 .
[Gao 2018] Gao, T.; Zhao, X.; Liu, C.; Shao, B.; Zhang, X.; Li, K.; Cai, J.; Wang, S.; Huang, X. Somatic angiotensin I-converting enzyme regulates self-renewal of mouse spermatogonial stem cells through the mitogen-activated protein kinase signaling pathway (2018), Stem Cells Dev., 27, 1021-1032 .